COQ10B (Homo sapiens): relations recorded in Comparative Toxicogenomics Database
Gene-to-gene relations here were derived automatically, often by joining two papers through a shared chemical. They need not mean that one gene acts on the other.

COQ10B has its state changed by AQP7 [PMID 11972053, 32406909]; AQP9 [PMID 11972053, 19341753, 32406909]; AS3MT [PMID 28537708, 32406909]; CTSL [PMID 23968587, 32406909]; GSTO1 [PMID 16930657, 32406909]; PNP [PMID 12928150, 19248796, 32406909]; SLCO1B1 [PMID 16479312, 32406909].
COQ10B is affected by CGP 52608 [PMID 28238834]; Copper [PMID 20971185]; Delta(9)-tetrahydrocannabinol [PMID 29691375]; FR900359 [PMID 37730182]; N(alpha)-methyl-L-tryptophan [PMID 31054353]; Zinc deficiency [PMID 18593933]; aflatoxin B1 [PMID 21641981, 33354967]; arsenite(3-) [PMID 32406909]; cobalt dichloride [PMID 19376846, 24386269]; copper(II) sulfate [PMID 19549813]; crocidolite asbestos [PMID 18687144]; cyclosporin A [PMID 20106945, 25562108]; cylindrospermopsin [PMID 24921660]; dicrotophos [PMID 28302478]; diethylstilbestrol [PMID 36621641]; leflunomide [PMID 28988120, 29427785]; methylmercury chloride [PMID 28001369]; paracetamol [PMID 21420995, 25704631, 32479839, 33387578]; phenobarbital [PMID 19159669, 23091169]; testosterone [PMID 33359661]; tunicamycin [PMID 22378314].
COQ10B is in a complex with G3BP1; RORA.